7,8-dihydro-8-oxoguanine
Rattus norvegicus, Comparative Toxicogenomics Database, MeSH C453560

Effects on cell and tissue processes:
- [ceric oxide results in increased DNA modification] which results in increased abundance of 7,8-dihydro-8-oxoguanine, in Lung (PMID 29463257)
